MNXR158885: HMR 9608

Reaction: (R)-lipoate [side 1] + 2 Na(+) [side 1] = (R)-lipoate [side 2] + 2 Na(+) [side 2]
Mass and charge balanced. Transport between compartments.
Compounds:
- (R)-lipoate (MNXM1371179; chebi:83088), C8H13O2S2, charge -1, SMILES O=C([O-])CCCC[C@@H]1CCSS1
- Na(+) (MNXM27; chebi:29101), Na, charge 1, SMILES [Na+]

The same reaction in each source database:
- BiGG HMR_9608 (HMR 9608): Lipoate [cytosol] + 2 Sodium [cytosol] = Lipoate [extracellular] + 2 Sodium [extracellular]
- Rhea 73379: (R)-lipoate(out) + 2 Na(+)(out) = (R)-lipoate(in) + 2 Na(+)(in)
- VMH HMR_9608: 2 Sodium [extracellular] + lipoate [extracellular] => 2 Sodium [cytosol] + lipoate [cytosol]
